# L-tyrosine:pyruvate aminotransferase
KEGG reaction R09254

## Equation
L-Tyrosine + Pyruvate <=> 3-(4-Hydroxyphenyl)pyruvate + L-Alanine

## Compounds
  Pyruvate (C00022, C3H4O3)
  L-Alanine (C00041, C3H7NO2)
  L-Tyrosine (C00082, C9H11NO3)
  3-(4-Hydroxyphenyl)pyruvate (C01179, C9H8O4)

## Substrate-product pairs
  L-Tyrosine / 3-(4-Hydroxyphenyl)pyruvate (RC00006)
  Pyruvate / L-Alanine (RC00008)

## Pathways
  Tyrosine metabolism (map00350)
  Phenylalanine, tyrosine and tryptophan biosynthesis (map00400)
  Metabolic pathways (map01100)
  Biosynthesis of secondary metabolites (map01110)

## Enzymes
  phenylalanine(histidine) transaminase (EC 2.6.1.58)

## Orthologs
  aromatic amino acid aminotransferase II (ARO9, K05821): budding yeast ARO9
